Candidate Homo sapiens genes, from OCR of the figure and alias matching: MUC7

Caption: Active site of PurT. Schematic diagram of the active site residues, GAR and ATP. Hydrogen bonds are indicated by dashed lines, except for those between the phosphate groups of ATP and Gln165, Arg114 and the P-loop, which are omitted for clarity.
Paper: Structural Biology of the Purine Biosynthetic Pathway. Yang Zhang, et al. Cell Mol Life Sci. ;65(23):3699-3724. PMC2596281, Figure 8
Pathway figure: Active site of PurT
